Motile Cilia Number/Length, Decreased
Key event 1912, AOP-Wiki

Level of organisation: Cellular
Cell type: multi-ciliated epithelial cell
Organ: lung epithelium
Component: object motile cilium (GO:0031514), action decreased
Upstream events: FOXJ1 Protein, Decreased
Downstream events: Cilia Beat Frequency, Decreased
Taxa (evidence): Danio rerio, Homo sapiens (high), Xenopus laevis, Mus musculus
Life stages: During development and at adulthood (high)
Sex: Mixed (high)

Part of:
- Oxidative Stress Leading to Decreased Lung Function via Decreased FOXJ1 (AOP 425, as key event)

How it works:
Motile cilia are microtubule-based organelles that protrude from the cell surface and generate directional flow of fluid with coordinated beating. 50% to 80% of human respiratory epithelium is comprised of ciliated cells covered with multiple motile cilia that move mucus (together with mucus-trapped substances) upward for clearing the airways (Yaghi and Dolovich, 2016). The ciliated airway epithelial cells are typically covered by more than hundred motile cilia (Bustamante-Marin and Ostrowski, 2017). On average, 150 motile cilia were counted per ciliated human epithelial cell in the study by Mao et al. (Mao et al., 2018). In an earlier report, 200 motile cilia per ciliated cell in human trachea is mentioned (Wanner et al., 1996), and, in a more recent study, a range of 100 to 600 ciliary precursors were counted in fully differentiated mouse tracheal epithelial cells correlated with increasing surface area (Nanjundappa et al., 2019). Cilia are 6–7 µm long and 0.2–0.3 µm in diameter (Brooks and Wallingford, 2014; Yaghi and Dolovich, 2016). Ciliated cell density and the motile cilia length and number per cell correlate with ciliary beating frequency which is routinely used as a predictor of the mucociliary clearance efficiency (King, 2006). Morphological changes of airway cilia are expected to impact multiple motile cilia functional integrity. This key event represents the decrease in the numbers or absence of motile cilia or reduction in length of motile cilia.

How it is measured or detected:
Acetylated tubulin is a common ciliary marker (Kim et al., 2013; Piperno and Fuller, 1985), and apical acetylated tubulin staining with subsequent microscope image scoring is a frequently used method of cilia detection and enumeration (Johnson et al., 2018; Mao et al., 2018; Stubbs et al., 2008). Staining of beta-tubulin IV, a protein enriched in motile cilia, is another common method of cilia detection (Brekman et al., 2014; Milara et al., 2012).
Ciliated cells can also be identified by the presence of axonemal structures on the cell surface using scanning electron microscopy (Gomperts et al., 2007).
Mature cilia numbers could be deduced from ciliary precursors in immunofluorescence assays: ciliary precursors can be calculated from three-dimensional superresolution structured illumination microscopy (3D-SIM) images using e.g. a spot detection tool (Nikon Elements AR 4 Software) (Nanjundappa et al., 2019).
For cilia length measurement, the ciliated cells/tissue needs to be stained (Diff-Quik: Dade Behring stain, hematoxylin and eosin staining, labelling with antibodies for ciliary markers such as alpha-tubulin), visualized by microscopy and cilia length quantified (using e.g. ImageJ software or MetaMorph Microscopy Automation & Image Analysis Software) (Brekman et al., 2014; Leopold et al., 2009b; Li et al., 2014). Generally, multiple measurements of one sample and multiple sample preparations of cells/tissues are imaged for reliable quantitation.

Taxonomic applicability:
The ultrastructural features of human and other mammalian respiratory epithelial cilia and those from lower animals (e.g. flatworms and mollusks) are remarkably similar (Meunier and Azimzadeh, 2016; Wanner et al., 1996). The master regulators of multiciliated cell differentiation, such as NOTCH, GEMC1, MCIDAS, FOXJ1, RFX2/3 are conserved throughout vertebrates (e.g. mammals, Xenopus, zebrafish) and multiple motile cilia across these organisms are functionally similar in generating fluid flow through coordinated beating (Choksi et al., 2014; Meunier and Azimzadeh, 2016; Wessely and Obara, 2008).
The motile cilia numbers reach adult levels in the mouse airway epithelium at day 21 after birth (Rawlins et al., 2007; Toskala et al., 2005). At birth, there is no discernable cilia-generated airway fluid flow in mice (Francis et al., 2009). Between postnatal days 3 and 7 the flow is established in trachea correlating with the increase in the density of ciliated cells in the tracheal epithelia (Francis et al., 2009). After airway fluid flow establishment, the KE is applicable to all life stages.

References:
Brekman, A., Walters, M.S., Tilley, A.E. and Crystal, R.G. (2014). FOXJ1 prevents cilia growth inhibition by cigarette smoke in human airway epithelium in vitro. Am. J. Respir. Cell Mol. Biol. 51, 688-700.
Brooks, E.R. and Wallingford, J.B. (2014). Multiciliated cells. Curr. Biol. 24, R973-982.
Bustamante-Marin, X.M. and Ostrowski, L.E. (2017). Cilia and Mucociliary Clearance. Cold Spring Harb. Persp. Biol. 9, a028241.
Choksi, S.P., Lauter, G., Swoboda, P. and Roy, S. (2014). Switching on cilia: transcriptional networks regulating ciliogenesis. Development 141, 1427-1441.
Francis, R.J., Chatterjee, B., Loges, N.T., Zentgraf, H., Omran, H. and Lo, C.W. (2009). Initiation and maturation of cilia-generated flow in newborn and postnatal mouse airway. Am. J. Physiol. Lung Cell. Mol. Physiol. 296, L1067-1075.
Gomperts, B.N., Kim, L.J., Flaherty, S.A. and Hackett, B.P. (2007). IL-13 Regulates Cilia Loss and foxj1 Expression in Human Airway Epithelium. Am. J. Respir. Cell Mol. Biol. 37, 339-346.
Hessel, J., Heldrich, J., Fuller, J., Staudt, M.R., Radisch, S., Hollmann, C., et al. (2014). Intraflagellar Transport Gene Expression Associated with Short Cilia in Smoking and COPD. PLoS ONE 9, e85453.
Johnson, J.A., Watson, J.K., Nikolic, M.Z. and Rawlins, E.L. (2018). Fank1 and Jazf1 promote multiciliated cell differentiation in the mouse airway epithelium. Biol. Open 7, bio033944.
Kim, G.W., Li, L., Ghorbani, M., You, L. and Yang, X.J. (2013). Mice lacking alpha-tubulin acetyltransferase 1 are viable but display alpha-tubulin acetylation deficiency and dentate gyrus distortion. J. Biol. Chem. 288, 20334-20350.
King, M. (2006). Physiology of mucus clearance. Paediatr. Respir Rev. 7, S212-214.
Lam, H.C., Cloonan, S.M., Bhashyam, A.R., Haspel, J.A., Singh, A., Sathirapongsasuti, J.F., et al. (2013). Histone deacetylase 6–mediated selective autophagy regulates COPD-associated cilia dysfunction. J. Clin. Invest. 123(12), 5212-5230.
Leopold, P.L., O'mahony, M.J., Lian, X.J., Tilley, A.E., Harvey, B.-G. and Crystal, R.G. (2009). Smoking is associated with shortened airway cilia. PloS ONE 4, e8157.
Li, Y.Y., Li, C.W., Chao, S.S., Yu, F.G., Yu, X.M., Liu, J., et al. (2014). Impairment of cilia architecture and ciliogenesis in hyperplastic nasal epithelium from nasal polyps. J. Allergy Clin. Immunol. 134, 1282-1292.
Mao, S., Shah, A.S., Moninger, T.O., Ostedgaard, L.S., Lu, L., Tang, X.X., et al. (2018). Motile cilia of human airway epithelia contain hedgehog signaling components that mediate noncanonical hedgehog signaling. Proc. Natl. Acad. Sci. U. S. A. 115, 1370-1375.
Meunier, A. and Azimzadeh, J. (2016). Multiciliated Cells in Animals. Cold Spring Harb. Perspect. Biol. 8, a028233.
Milara, J., Armengot, M., Bañuls, P., Tenor, H., Beume, R., Artigues, E., et al. (2012). Roflumilast N-oxide, a PDE4 inhibitor, improves cilia motility and ciliated human bronchial epithelial cells compromised by cigarette smoke in vitro. Brit. J. Pharmacol. 166, 2243-2262.
Nanjundappa, R., Kong, D., Shim, K., Stearns, T., Brody, S.L., Loncarek, J., et al. (2019). Regulation of cilia abundance in multiciliated cells. Elife 8, e44039.
Piperno, G. and Fuller, M.T. (1985). Monoclonal antibodies specific for an acetylated form of alpha-tubulin recognize the antigen in cilia and flagella from a variety of organisms. J. Cell Biol. 101, 2085-2094.
Rawlins, E.L., Ostrowski, L.E., Randell, S.H. and Hogan, B.L. (2007). Lung development and repair: contribution of the ciliated lineage. Proc. Natl. Acad. Sci. U. S. A. 104, 410-417.
Simet, S.M., Sisson, J.H., Pavlik, J.A., Devasure, J.M., Boyer, C., Liu, X., et al. (2010). Long-term cigarette smoke exposure in a mouse model of ciliated epithelial cell function. Am. J. Respir. Cell Mol. Biol. 43, 635-640.
Stubbs, J.L., Oishi, I., Izpisua Belmonte, J.C. and Kintner, C. (2008). The forkhead protein Foxj1 specifies node-like cilia in Xenopus and zebrafish embryos. Nat. Genet. 40, 1454-1460.
Tamashiro, E., Xiong, G., Anselmo-Lima, W.T., Kreindler, J.L., Palmer, J.N., and Cohen, N.A. (2009). Cigarette smoke exposure impairs respiratory epithelial ciliogenesis. Am. J. Rhinol. Allergy 23, 117-122.
Toskala, E., Smiley-Jewell, S.M., Wong, V.J., King, D. and Plopper, C.G. (2005). Temporal and spatial distribution of ciliogenesis in the tracheobronchial airways of mice. Am. J. Physiol. Lung Cell. Mol. Physiol. 289, L454-459.
Verra, F., Escudier, E., Lebargy, F., Bernaudin, J.F., De Cremoux, H., and Bignon, J. (1995). Ciliary abnormalities in bronchial epithelium of smokers, ex-smokers, and nonsmokers. Am. J. Respir. Crit. Care Med. 151, 630-634.
Wanner, A., Salathe, M. and O'riordan, T.G. (1996). Mucociliary clearance in the airways. Am. J. Respir. Crit. Care Med. 154, 1868-1902.
Wessely, O. and Obara, T. (2008). Fish and frogs: models for vertebrate cilia signaling. Front. Biosci. 13, 1866-1880.
Yaghi, A. and Dolovich, M.B. (2016). Airway Epithelial Cell Cilia and Obstructive Lung Disease. Cells. 5, 40.